2,3-Dihydroxy-isovalerate (cpd02498) in ModelSEED biochemistry

formula C5H9O4, charge -1, mass 133.0; SMILES CC(C)(O)C(O)C(=O)[O-]; InChIKey JTEYKUFKXGDTEU-UHFFFAOYSA-M

Synonyms: 2,3-Dihydroxy-3-methylbutanoate; 2,3-Dihydroxy-isovaleric acid; 2,3-dihydroxy-3-methylbutanoate; 2,3-dihydroxyisovalerate; R-2-3-Dihydroxy-3-methylbutanoate

KEGG C04039; ChEBI 11424; BiGG 23dhmb

Formed in:
- NADPH + H+ + ALCTT <=> NADP + 2,3-Dihydroxy-isovalerate (rxn02186, EC 1.1.1.86)
- 2,3-Dihydroxy-isovalerate [inside] <=> 2,3-Dihydroxy-isovalerate [outside] (rxn31849)
Consumed in:
- 2,3-Dihydroxy-isovalerate => H2O + 3-Methyl-2-oxobutanoate (rxn00898, EC 4.2.1.9)
- NADP + 2,3-Dihydroxy-isovalerate <=> NADPH + H+ + 2-Oxo-3-hydroxyisovalerate (rxn03068, EC 1.1.1.86)